Pentose phosphate pathway in Escherichia coli (strain SMS-3-5 / SECEC)

Class: Carbohydrate degradation

Sub-pathway: D-ribose 5-phosphate from D-ribulose 5-phosphate (non-oxidative stage)
Step 1 of 1: Ribose-5-phosphate isomerase A, gene rpiA (EcSMS35_3047), UniProt B1LDB5, EC 5.3.1.6
  aldehydo-D-ribose 5-phosphate = D-ribulose 5-phosphate [RHEA:14657]
  Evidence for the pathway: by sequence model

Sub-pathway: D-ribulose 5-phosphate from D-glucose 6-phosphate (oxidative stage)
Step 2 of 3: 6-phosphogluconolactonase, gene pgl (EcSMS35_0790), UniProt B1LM58, EC 3.1.1.31
  6-phospho-D-glucono-1,5-lactone + H2O = 6-phospho-D-gluconate + H(+) [RHEA:12556]
  Function: Catalyzes the hydrolysis of 6-phosphogluconolactone to 6-phosphogluconate.
  Evidence for the pathway: by sequence model
